EC 1.3.1.118: meromycolic acid enoyl-[acyl-carrier-protein] reductase

Reaction catalysed:
- a 2,3-saturated meromycolyl-[ACP] + NAD(+) = a trans-Delta(2)-meromycolyl-[ACP] + NADH + H(+)
Comments:
- InhA is a component of the fatty acid synthase (FAS) II system of Mycobacterium tuberculosis, catalyzing an enoyl-[acyl-carrier-protein] reductase step.
- The enzyme acts on very long and unsaturated fatty acids that form the meromycolic component of mycolic acids.
- It extends FASI-derived C20 fatty acids to form C60 to C90 mycolic acids.
- The enzyme, which forms a homotetramer, is the target of the preferred antitubercular drug isoniazid.
Class: Oxidoreductases (EC 1.-.-.-) > Acting on the CH-CH group of donors (EC 1.3.-.-) > With NAD(+) or NADP(+) as acceptor (EC 1.3.1.-)
Rhea reactions: a 2,3-saturated meromycolyl-[ACP] + NAD(+) = a trans-Delta(2)-meromycolyl-[ACP] + NADH + H(+) (RHEA:57740)
